# O-phosphonato-L-serine(2-)
Type: small molecule
Organism: Homo sapiens
Identifier: CHEBI:57524

Curated causal relations that act on it:
1. PSAT1 (Phosphoserine aminotransferase) up-regulates the activity of O-phosphonato-L-serine(2-) (small molecule) by chemical modification.
  Evidence (PMID 30034403; Arabidopsis thaliana): Phosphoserine aminotransferase (PSAT) is a pyridoxal 5′-phosphate (PLP)-dependent enzyme that catalyzes the conversion of 3-phosphohydroxypyruvate (3-PHP) to 3-phosphoserine (PSer) in an L-glutamate (Glu)-linked reversible transamination reaction.
2. 3-phosphonatooxypyruvate(3-) (small molecule) up-regulates the quantity of O-phosphonato-L-serine(2-) (small molecule) as its precursor.
  Evidence (PMID 30034403; Arabidopsis thaliana): Phosphoserine aminotransferase (PSAT) is a pyridoxal 5′-phosphate (PLP)-dependent enzyme that catalyzes the conversion of 3-phosphohydroxypyruvate (3-PHP) to 3-phosphoserine (PSer) in an L-glutamate (Glu)-linked reversible transamination reaction.
3. PSPH (Phosphoserine phosphatase) down-regulates the quantity of O-phosphonato-L-serine(2-) (small molecule) by chemical modification.
  Evidence (PMID 12213811; Homo sapiens, brain): Human phosphoserine phosphatase (HPSP) regulates the levels of glycine and d-serine, the putative co-agonists for the glycine site of the NMDA receptor in the brain.  Phosphoserine phosphatase (PSP)1 is an important enzyme in the phosphorylated pathway of serine biosynthesis, which contributes a major portion of the endogenous l-serine he enzymatic reaction of PSP is Mg2+-dependent and results in the dephosphorylation of phospho-l-serine with the formation of a phosphoenzyme intermediate, which is subsequently autodephosphorylated. The resulting product, l-serine, is not only a precursor for the biosynthesis of glycine but also an uncompetitive inhibitor for the enzymatic reaction of PSP